SNAI1
Type: protein
Organism: Homo sapiens
Identifier: O95863
Protein name: Zinc finger protein SNAI1

Curated causal relations that act on it:
ATM (Serine-protein kinase ATM) up-regulates the activity of SNAI1 by phosphorylation at Ser100 (DEDSGKGsQPPSPPS).
  Evidence (PMID 23891091; Homo sapiens): ATM-mediated Snail Serine 100 phosphorylation regulates cellular radiosensitivity.

CSNK2A1 (Casein kinase II subunit alpha) stabilizes SNAI1 by phosphorylation at Ser11 (SFLVRKPsDPNRKPN).
  Evidence (PMID 19923321; Homo sapiens): Serines 11 and 92 participate in the control of snail1 stability and positively regulate snail1 repressive function and its interaction with msin3a corepressor. Furthermore, serines 11 and 92 are required for snail1-mediated emt and cell viability, respectively. Pka and ck2 have been characterized as the main kinases responsible for in vitro snail1 phosphorylation at serine 11 and 92, respectively.

CSNK2A1 (Casein kinase II subunit alpha) up-regulates SNAI1 by phosphorylation at Ser92 (VAELTSLsDEDSGKG).
  Evidence (PMID 19923321; Homo sapiens): Serines 11 and 92 participate in the control of snail1 stability and positively regulate snail1 repressive function and its interaction with msin3a corepressor. Furthermore, serines 11 and 92 are required for snail1-mediated emt and cell viability, respectively. Pka and ck2 have been characterized as the main kinases responsible for in vitro snail1 phosphorylation at serine 11 and 92, respectively.

LATS2 (Serine/threonine-protein kinase LATS2) up-regulates SNAI1 by phosphorylation at Thr203 (QGHVRTHtGEKPFSC).
  Evidence (PMID 21952048; Homo sapiens): Lats2 kinase potentiates snail1 activity by promoting nuclear retention upon phosphorylation. during tgf_-induced emt lats2 is activated and snail1 phosphorylated at t203.

LATS2 (Serine/threonine-protein kinase LATS2) stabilizes SNAI1 by phosphorylation.
  Evidence (PMID 24157836; in vitro): FBXL5 is located in the nucleus where it interacts with Snail1 promoting its polyubiquitination and affecting Snail1 protein stability and function by impairing DNA binding. Snail1 is ubiquitinated by the SCFFBXL5 complex. Snail1 downregulation by FBXL5 is prevented by Lats2, a protein kinase that phosphorylates Snail1 precluding its nuclear export but not its polyubiquitination.

PAK1 (Serine/threonine-protein kinase PAK 1) up-regulates SNAI1 by phosphorylation at Ser246 (QACARTFsRMSLLHK).
  Evidence (PMID 15833848; Homo sapiens, breast cancer cell): Pak1 regulates the repressor activity of snail by phosphorylating on ser(246). Pak1 phosphorylation of snail supports snail's accumulation in the nucleus as well as its repressor functions.

PKN1 (Serine/threonine-protein kinase N1) up-regulates SNAI1 by phosphorylation at Ser246 (QACARTFsRMSLLHK).
  Evidence (PMID 15833848; Homo sapiens, breast cancer cell): Pak1 phosphorylation of snail, a master regulator of epithelial-to-mesenchyme transition, modulates snail's subcellular localization and functionswe found for the first time that pak1 promotes transcription repression activity of snail from e-cadherin, occludin, and aromatase promoters. Pak1 regulates the repressor activity of snail by phosphorylating on ser(246). Pak1 phosphorylation of snail supports snail's accumulation in the nucleus as well as its repressor functions.

PRKAA1 (5'-AMP-activated protein kinase catalytic subunit alpha-1) up-regulates SNAI1 by phosphorylation at Ser92 (VAELTSLsDEDSGKG).
  Evidence (PMID 19923321; Homo sapiens): Serines 11 and 92 participate in the control of snail1 stability and positively regulate snail1 repressive function and its interaction with msin3a corepressor. Furthermore, serines 11 and 92 are required for snail1-mediated emt and cell viability, respectively. Pka and ck2 have been characterized as the main kinases responsible for in vitro snail1 phosphorylation at serine 11 and 92, respectively.

PRKAA1 (5'-AMP-activated protein kinase catalytic subunit alpha-1) stabilizes SNAI1 by phosphorylation at Ser92 (SFLVRKPsDPNRKPN).
  Evidence (PMID 19923321; Homo sapiens): Serines 11 and 92 participate in the control of snail1 stability and positively regulate snail1 repressive function and its interaction with msin3a corepressor. Furthermore, serines 11 and 92 are required for snail1-mediated emt and cell viability, respectively. Pka and ck2 have been characterized as the main kinases responsible for in vitro snail1 phosphorylation at serine 11 and 92, respectively.

STK39 (STE20/SPS1-related proline-alanine-rich protein kinase) up-regulates the activity of SNAI1 by phosphorylation at Thr203 (QGHVRTHtGEKPFSC).
  Evidence (PMID 34335956; Homo sapiens): In this study, we found that STK39 also enhances SNAI1 stability by its phosphorylation at T203. STK39 interacts with SNAI1 and phosphorylates SNAI1 on T203.

HMGA2 (High mobility group protein HMGI-C) increases the expression of SNAI1 by transcriptional regulation.
  Evidence (PMID 18832382; Homo sapiens, HEK-293T cell): In the present study we investigated the molecular mechanisms by which HMGA2 induces EMT. We found that HMGA2 regulates expression of many important repressors of E-cadherin. Among these, we analyzed in detail the zinc-finger transcription factor SNAIL1, which plays key roles in tumor progression and EMT. We demonstrate that HMGA2 directly binds to the SNAIL1 promoter and acts as a transcriptional regulator of SNAIL1 expression. Furthermore, we observed that HMGA2 cooperates with the TGF-beta/Smad pathway in regulating SNAIL1 gene expression. The mechanism behind this cooperation involves physical interaction between these factors, leading to an increased binding of Smads to the SNAIL1 promoter

LBX1 (Transcription factor LBX1) increases the expression of SNAI1 by transcriptional regulation.
  Evidence (PMID 19651985; Homo sapiens, HEK-293T cell): Compared with the empty vector, LBX1 induced increased promoter activity of threefold to fourfold and fivefold to sixfold for ZEB1 and Snail1, respectively

LEF1 (Lymphoid enhancer-binding factor 1) increases the expression of SNAI1 by transcriptional regulation.
  Evidence (PMID 28670499; Homo sapiens): LEF1 is essential in stem cell maintenance and organ development, especially in its role in epithelial-mesenchymal transition (EMT) by activating the transcription of hallmark EMT effectors including N-Cadherin, Vimentin, and Snail.

MTA1 (Metastasis-associated protein MTA1) increases the expression of SNAI1 by transcriptional regulation (indirect).
  Evidence (PMID 18719363; Homo sapiens, OVCAR-3 cell): MTA1 overexpression resulted in downregulation of E-cadherin and MTA3 expression and enhanced expression of the transcriptional repressors SNAIL and SLUG.

NOTCH1 (Neurogenic locus notch homolog protein 1) increases the expression of SNAI1 by transcriptional regulation.
  Evidence (PMID 23973264; Homo sapiens): Notch also upregulates Snail and stabilizes it under hypoxic conditions in cancer cells

SMAD2/SMAD4 (complex: SMAD4, SMAD2) increases the expression of SNAI1 by transcriptional regulation.
  Evidence (PMID 18832382; Homo sapiens, HEK-293T cell): In the present study we investigated the molecular mechanisms by which HMGA2 induces EMT. We found that HMGA2 regulates expression of many important repressors of E-cadherin. Among these, we analyzed in detail the zinc-finger transcription factor SNAIL1, which plays key roles in tumor progression and EMT. We demonstrate that HMGA2 directly binds to the SNAIL1 promoter and acts as a transcriptional regulator of SNAIL1 expression. Furthermore, we observed that HMGA2 cooperates with the TGF-beta/Smad pathway in regulating SNAIL1 gene expression. The mechanism behind this cooperation involves physical interaction between these factors, leading to an increased binding of Smads to the SNAIL1 promoter

SMAD3/SMAD4 (complex: SMAD3, SMAD4) increases the expression of SNAI1 by transcriptional regulation.
  Evidence (PMID 18832382; Homo sapiens, HEK-293T cell): In the present study we investigated the molecular mechanisms by which HMGA2 induces EMT. We found that HMGA2 regulates expression of many important repressors of E-cadherin. Among these, we analyzed in detail the zinc-finger transcription factor SNAIL1, which plays key roles in tumor progression and EMT. We demonstrate that HMGA2 directly binds to the SNAIL1 promoter and acts as a transcriptional regulator of SNAIL1 expression. Furthermore, we observed that HMGA2 cooperates with the TGF-beta/Smad pathway in regulating SNAIL1 gene expression. The mechanism behind this cooperation involves physical interaction between these factors, leading to an increased binding of Smads to the SNAIL1 promoter

TCF7 (Transcription factor 7) increases the expression of SNAI1 by transcriptional regulation.
  Evidence (PMID 40025258; Homo sapiens): Specifically, TCF7 knockdown resulted in decreased levels of N-cadherin, Vimentin, Snail, and Fibronectin 1 (FN1), whereas TCF7 overexpression led to an increase in these proteins (Fig. 3C).

TGFb (protein family: TGFB1, TGFB3, TGFB2) increases the expression of SNAI1 by transcriptional regulation.
  Evidence (PMID 29305973; Homo sapiens, HeLa cell): Epithelial-mesenchymal transition (EMT) takes place, namely fibrosis, development and cancer. the process of EMT is integral to a number of physiological and disease states. TGF-β1 is a major effector of this process that activates various key transcription factors such as Snai1.

FBXL5 (F-box/LRR-repeat protein 5) destabilizes SNAI1 by binding.
  Evidence (PMID 24157836; in vitro): FBXL5 is located in the nucleus where it interacts with Snail1 promoting its polyubiquitination and affecting Snail1 protein stability and function by impairing DNA binding. Snail1 is ubiquitinated by the SCFFBXL5 complex. Snail1 downregulation by FBXL5 is prevented by Lats2, a protein kinase that phosphorylates Snail1 precluding its nuclear export but not its polyubiquitination. To demonstrate that FBXL5 has a direct activity on Snail1, we carried out polyubiquitination reactions in vitro. For this we purified Snail1 and the SCFFBXL5 complex from Sf9 insect cells infected with different baculoviruses corresponding to Flag-FBXL5, His-Skp1, HA-Cullin1 and Rbx1 (Supplementary Figure S3C).

FBXO45 (F-box/SPRY domain-containing protein 1) destabilizes SNAI1 by binding.
  Evidence (PMID 25460509; Homo sapiens, HEK-293 cell): One of the hallmarks of EMT is loss of E-cadherin and gain of N-cadherin expression, which are regulated by the core EMT-inducing transcription factors (EMT-TFs), such as Zeb1/2, Snai1/2 and Twist1. Here, we find that EMT-TFs can be dynamically degraded by an atypical ubiquitin E3 ligase complex Skp1-Pam-Fbxo45 (SPFFbxo45) through the ubiquitin proteasome system (UPS). The key step is recognition of EMT-TFs by Fbxo45 through its SPRY domain for Zeb2, or F-box domain for the other three EMT-TFs Snai1, Snai2 and Twist1, respectively.

DYRK2 (Dual specificity tyrosine-phosphorylation-regulated kinase 2) down-regulates the activity of SNAI1 by phosphorylation at Ser104 (GKGSQPPsPPSPAPS).
  Evidence (PMID 25603354; Homo sapiens): DYRK2 mediated Snail degradation protects against tumor cell metastasis. DYRK2 phosphorylation of Snail at Ser104 triggers sequential phosphorylation by GSK3.

GSK3B (Glycogen synthase kinase-3 beta) down-regulates SNAI1 by phosphorylation at Ser104 (GKGSQPPsPPSPAPS), Ser119 (SFSSTSVsSLEAEAY), Ser100 (DEDSGKGsQPPSPPS), Ser107 (SQPPSPPsPAPSSFS), Ser115 (PAPSSFSsTSVSSLE), Ser111 (SPPSPAPsSFSSTSV), Ser96 (TSLSDEDsGKGSQPP).
  Evidence (PMID 20305697; Homo sapiens): Snail is a well-known zn-finger transcription factor that promotes emt by repressing e-cadherin expression. It is known that snail is phosphorylated by gsk3beta and degraded by beta-trcp-mediated ubiquitination. A variant of snail (snail-6sa), which abolishes these phosphorylations, is much more stable and resides exclusively in the nucleus to induce emt
  Evidence (PMID 15448698; Homo sapiens): Snail is a well-known zn-finger transcription factor that promotes emt by repressing e-cadherin expression. It is known that snail is phosphorylated by gsk3beta and degraded by beta-trcp-mediated ubiquitination. A variant of snail (snail-6sa), which abolishes these phosphorylations, is much more stable and resides exclusively in the nucleus to induce emt

GSK3B/Axin/APC (complex: AXIN1, APC, GSK3B) destabilizes SNAI1 by phosphorylation.
  Evidence (PMID 17692821; Homo sapiens): Glycogen synthase kinase-3beta (GSK-3beta) regulates the Snail1 level by degrading Snail1 protein. Glycogen synthase kinase-3β (GSK-3β) has recently been demonstrated to regulate the Snail1 level by phosphorylation, β-TrCP-directed ubiquitination, and proteasomal degradation

PRKCZ (Protein kinase C zeta type) destabilizes SNAI1 by phosphorylation at Ser249 (ARTFSRMsLLHKHQE).
  Evidence (PMID 30804505; Homo sapiens, MCF-10A cell): APKC kinases phosphorylate S249 of SNAI1, which leads to protein degradation.

PRKD1 (Serine/threonine-protein kinase D1) down-regulates the activity of SNAI1 by phosphorylation at Ser11 (SFLVRKPsDPNRKPN).
  Evidence (PMID 20940406; Homo sapiens): Pkd1 phosphorylates ser(11) (s11) on transcription factor snail, a master emt regulator and repressor of e-cadherin expression, triggering nuclear export of snail via 14-3-3_ binding. Pkd1 regulates the expression of e-cadherin at the promoter level through direct phosphorylation of the transcriptional repressor snai1. Pkd1-mediated phosphorylation of snai1 occurs in the nucleus and generates a nuclear, inactive dna/snai1 complex that shows decreased interaction with its co-repressor ajuba.

Cullin 1-RBX1-Skp1 (complex: RBX1, SKP1, CUL1) destabilizes SNAI1 by polyubiquitination.
  Evidence (PMID 24157836; in vitro): FBXL5 is located in the nucleus where it interacts with Snail1 promoting its polyubiquitination and affecting Snail1 protein stability and function by impairing DNA binding. Snail1 is ubiquitinated by the SCFFBXL5 complex. Snail1 downregulation by FBXL5 is prevented by Lats2, a protein kinase that phosphorylates Snail1 precluding its nuclear export but not its polyubiquitination. To demonstrate that FBXL5 has a direct activity on Snail1, we carried out polyubiquitination reactions in vitro. For this we purified Snail1 and the SCFFBXL5 complex from Sf9 insect cells infected with different baculoviruses corresponding to Flag-FBXL5, His-Skp1, HA-Cullin1 and Rbx1 (Supplementary Figure S3C).

Skp1-Pam E3 (complex: MYCBP2, SKP1) destabilizes SNAI1 by polyubiquitination.
  Evidence (PMID 25460509; Homo sapiens, HEK-293 cell): One of the hallmarks of EMT is loss of E-cadherin and gain of N-cadherin expression, which are regulated by the core EMT-inducing transcription factors (EMT-TFs), such as Zeb1/2, Snai1/2 and Twist1. Here, we find that EMT-TFs can be dynamically degraded by an atypical ubiquitin E3 ligase complex Skp1-Pam-Fbxo45 (SPFFbxo45) through the ubiquitin proteasome system (UPS). The key step is recognition of EMT-TFs by Fbxo45 through its SPRY domain for Zeb2, or F-box domain for the other three EMT-TFs Snai1, Snai2 and Twist1, respectively.

hsa-miR-30a-3p (microRNA) represses the expression of SNAI1 by post transcriptional regulation.
  Evidence (PMID 26675258; Homo sapiens, OV-2008 cell): The overexpression of miR-30a restored E-cadherin levels, and inhibited the expression of both vimentin and Snail.

hsa-miR-338-3p (microRNA) represses the expression of SNAI1 by post transcriptional regulation (indirect).
  Evidence (PMID 29069716; Homo sapiens, MHCC97-H cell): MHCC-97H cells treated with the miR-338-3p mimic exhibited decreased Snail1 mRNA and protein expression

SFN (14-3-3 protein sigma) down-regulates SNAI1 by relocalization.
  Evidence (PMID 20940406; Homo sapiens): Pkd1 phosphorylates ser(11) (s11) on transcription factor snail, a master emt regulator and repressor of e-cadherin expression, triggering nuclear export of snail via 14-3-3_ binding

CREB1 (Cyclic AMP-responsive element-binding protein 1) represses the expression of SNAI1 by transcriptional regulation (indirect).
  Evidence (PMID 15955695; Homo sapiens, aorta thoracica): In cancer tissue, the expression levels of EAR-2, COUP-TF1, EARgamma, Snail, and Slug decrease, and aromatase expression is then up-regulated through the binding of ERRalpha to S1 and the binding of CREB1 or related factors to CREaro.

ESRRA (Steroid hormone receptor ERR1) represses the expression of SNAI1 by transcriptional regulation (indirect).
  Evidence (PMID 15955695; Homo sapiens, bulb): In cancer tissue, the expression levels of EAR-2, COUP-TF1, EARgamma, Snail, and Slug decrease, and aromatase expression is then up-regulated through the binding of ERRalpha to S1 and the binding of CREB1 or related factors to CREaro.

Cullin 1-RBX1-Skp1 (complex: RBX1, SKP1, CUL1) destabilizes SNAI1 by ubiquitination.
  Evidence (PMID 29945959; Homo sapiens, breast cancer cell line): FBXO22 elicits its antimetastatic effects by targeting SNAIL, a master regulator of EMT and breast cancer metastasis, for ubiquitin-mediated proteasomal degradation in a glycogen synthase kinase 3β phosphorylation-dependent manner.

FBXO22 (F-box only protein 22) destabilizes SNAI1 by ubiquitination.
  Evidence (PMID 29945959; Homo sapiens, breast cancer cell line): FBXO22 elicits its antimetastatic effects by targeting SNAIL, a master regulator of EMT and breast cancer metastasis, for ubiquitin-mediated proteasomal degradation in a glycogen synthase kinase 3β phosphorylation-dependent manner.

STUB1 (E3 ubiquitin-protein ligase CHIP) destabilizes SNAI1 by ubiquitination.
  Evidence (PMID 30927556; Homo sapiens): These results indicate that CHIP can ubiquitylate and degrade Snail in a GSK‐3β‐independent manner. These results suggest that CHIP negatively regulates the stability of Snail through inducing its proteasomal degradation.